Data on one enzyme class from the literature (BRENDA) (part 7 of 8)

Venkatesan, S.K.; Shukla, A.K.; Dubey, V.K. Molecular docking studies of selected tricyclic and quinone derivatives on trypanothione reductase of Leishmania infantum (2010), J. Comput. Chem., 31, 2463-2475.
Organisms: Leishmania infantum
Substrates and products: trypanothione disulfide + NADPH + H+ -> trypanothione + NADP+
Cofactors: FAD; NADPH
Inhibitors (-): 2,2-dimethyl-2,3-dihydronaphtho[1,2-b]furan-4,5-dione; 2,2-dimethyl-3,4-dihydro-2H-benzo[g]chromene-5,10-dione; 2,2-dimethyl-3-(prop-2-en-1-yl)-3,4-dihydro-2H-benzo[h]chromene-5,6-dione; 2,2-dimethyl-4a,10b-dihydro-2H-benzo[h]chromene-5,6-dione; 2-(propan-2-yl)naphtho[1,2-b]furan-4,5-dione; 2-(propan-2-yl)naphtho[2,3-b]furan-4,9-dione; 2-ethylnaphtho[2,3-b]furan-4,9-dione; 2-hydroxy-3-(3-methylbut-2-en-1-yl)naphthalene-1,4-dione; 2-hydroxy-3-[(1E)-3-methylbut-1-en-1-yl]naphthalene-1,4-dione; 2-hydroxynaphthalene-1,4-dione; 2-methylnaphtho[2,3-b]furan-4,9-dione; 2-nitronaphtho[2,3-b]thiophene-4,9-dione; 2-propylnaphtho[1,2-b]furan-4,5-dione; 2-[(1E)-but-1-en-1-yl]-3-hydroxynaphthalene-1,4-dione; 3-(2-chloro-10H-phenothiazin-10-yl)-N,N-dimethyl-N-(4-methylbenzyl)propan-1-aminium; 3-(2-chloro-10H-phenothiazin-10-yl)-N,N-dimethyl-N-(pentafluorobenzyl)propan-1-aminium; 3-(2-chloro-10H-phenothiazin-10-yl)-N,N-dimethylpropan-1-amine; 3-(2-chloro-10H-phenothiazin-10-yl)-N-(3,4-dichlorobenzyl)-N,N-dimethylpropan-1-aminium; 3-(2-chloro-10H-phenothiazin-10-yl)-N-(3,4-dimethylbenzyl)-N,N-dimethylpropan-1-aminium; 3-(2-chloro-10H-phenothiazin-10-yl)-N-(3,5-dimethoxybenzyl)-N,N-dimethylpropan-1-aminium; 3-(2-chloro-10H-phenothiazin-10-yl)-N-[4-(cyclohexylmethyl)benzyl]-N,N-dimethylpropan-1-aminium; 3-bromo-2,2-dimethyl-2H-benzo[g]chromene-5,10-dione; 3-bromo-2,2-dimethyl-2H-benzo[h]chromene-5,6-dione; 3-bromo-2,2-dimethyl-3,4-dihydro-2H-benzo[h]chromene-5,6-dione; 5,7-dimethoxynaphtho[2,3-b]thiophene-4,9-dione; 5-methoxynaphtho[2,3-b]furan-4,9-dione; 6-chloro-2-methoxyacridin-9-amine; 6-methoxynaphtho[2,3-b]furan-4,9-dione; 7,8-dimethoxynaphtho[2,3-b]thiophene-4,9-dione; 8-methoxynaphtho[2,3-b]furan-4,9-dione; 9-hydroxy-2,2-dimethyl-3,4-dihydro-2H-benzo[h]chromene-5,6-dione; amitryptyline; clomipramine; Mepacrine; N-(3-chlorobenzyl)-3-(2-chloro-10H-phenothiazin-10-yl)-N,N-dimethylpropan-1-aminium; N-(4-bromobenzyl)-3-(2-chloro-10H-phenothiazin-10-yl)-N,N-dimethylpropan-1-aminium; N-(4-chlorobenzyl)-3-(2-chloro-10H-phenothiazin-10-yl)-N,N-dimethylpropan-1-aminium; N-(4-tert-butylbenzyl)-3-(2-chloro-10H-phenothiazin-10-yl)-N,N-dimethylpropan-1-aminium; N-benzyl-3-(2-chloro-10H-phenothiazin-10-yl)-N,N-dimethylpropan-1-aminium; N-[4-(benzyloxy)benzyl]-3-(2-chloro-10H-phenothiazin-10-yl)-N,N-dimethylpropan-1-aminium; N4-(3-chloroacridin-9-yl)-N1,N1-diethylpentane-1,4-diamine; N5-(3-chloroacridin-9-yl)-N1,N1-diethylhexane-1,5-diamine; naphtho[1,2-b]furan-4,5-dione; naphtho[2,3-b]furan-4,9-dione; trifluoroperazine
Ki: 0.00656 mM for clomipramine (pH and temperature not specified in the publication); 0.019 mM for Mepacrine (pH and temperature not specified in the publication); 0.0219 mM for trifluoroperazine (pH and temperature not specified in the publication); 0.0936 mM for amitryptyline (pH and temperature not specified in the publication)

Shukla, A.K.; Patra, S.; Dubey, V.K. Biophysical and folding parameters of trypanothione reductase from Leishmania infantum (2011), Appl. Biochem. Biotechnol., 165, 13-23.
Organisms: Leishmania infantum
Natural substrates and products: trypanothione disulfide + NADPH + H+ -> trypanothione + NADP+
Cofactors: FAD; NADPH
pH optimum: 7.5
pH range: 6-11 (less than 15% activity at pH 6.0, about 50% activity at pH 6.5, about 80% activity at pH 7.0, 100% activity at pH 7.5, about 35% activity at pH 8.0, around 30% activity between pH 8.5 and 11.0, no activity at pH 12.0 and less than pH 5.0)
Stability: the enzyme retains 76.02% and 41.17% activity in the presence of 2 M urea after 1 and 24 h, respectively. The enzyme regains activity up to 54.91% after denaturation in 8 M urea. The enzyme is active even after 24 h of guanidine hydrochloride treatment and contains 74.67% and 13.33% activity in 2 M after 1 and 24 h, respectively. Once denatured with 6 M guanidine hydrochloride, the protein regains 45.73% once guanidine hydrochloride is dialyzed
Cloning: expressed in Escherichia coli
Purification: Ni-affinity column chromatography

Rodrigues, R.F.; Castro-Pinto, D.; Echevarria, A.; dos Reis, C.M.; Del Cistia, C.N.; SantAnna, C.M.; Teixeira, F.; Castro, H.; Canto-Cavalheiro, M.; Leon, L.L.; Tomas, A. Investigation of trypanothione reductase inhibitory activity by 1,3,4-thiadiazolium-2-aminide derivatives and molecular docking studies (2012), Bioorg. Med. Chem., 20, 1760-1766.
Organisms: Leishmania amazonensis, Leishmania amazonensis MHOM/BR/LTB0016, Leishmania braziliensis, Leishmania braziliensis MCAN/BR/98/R619, Leishmania infantum, Leishmania infantum MHOM/MA67ITMAP263, Trypanosoma cruzi, Trypanosoma cruzi Y
Natural substrates and products: trypanothione disulfide + NADPH + H+ -> trypanothione + NADP+ [Trypanosoma cruzi, Leishmania amazonensis, Leishmania infantum, Leishmania braziliensis, Trypanosoma cruzi Y, Leishmania amazonensis MHOM/BR/LTB0016, Leishmania infantum MHOM/MA67ITMAP263, Leishmania braziliensis MCAN/BR/98/R619]
Cofactors: FAD [Trypanosoma cruzi, Leishmania amazonensis, Leishmania infantum, Leishmania braziliensis]; NADPH [Trypanosoma cruzi, Leishmania amazonensis, Leishmania infantum, Leishmania braziliensis]
Inhibitors (-): 2-[(E)-2-(4-nitrophenyl)ethenyl]-3-phenyl-5-(phenylamino)-2,5-dihydro-1,3,4-thiadiazol-3-ium chloride (non-competitive inhibition, 76% inhibition at 0.001 mM) [Leishmania amazonensis]; 2-[(E)-2-(4-nitrophenyl)ethenyl]-3-phenyl-5-(phenylamino)-2,5-dihydro-1,3,4-thiadiazol-3-ium chloride (non-competitive inhibition, 69.5% inhibition at 0.001 mM) [Leishmania braziliensis]; 2-[(E)-2-(4-nitrophenyl)ethenyl]-3-phenyl-5-(phenylamino)-2,5-dihydro-1,3,4-thiadiazol-3-ium chloride (non-competitive inhibition, 70% inhibition at 0.001 mM) [Leishmania infantum]; 2-[(E)-2-(4-nitrophenyl)ethenyl]-3-phenyl-5-(phenylamino)-2,5-dihydro-1,3,4-thiadiazol-3-ium chloride (non-competitive inhibition, 83% inhibition at 0.001 mM) [Trypanosoma cruzi]
Source tissue: epimastigote [Trypanosoma cruzi, Leishmania amazonensis, Leishmania infantum, Leishmania braziliensis]; promastigote [Trypanosoma cruzi, Leishmania amazonensis, Leishmania infantum, Leishmania braziliensis]

Toro, M.A.; Sanchez-Murcia, P.A.; Moreno, D.; Ruiz-Santaquiteria, M.; Alzate, J.F.; Negri, A.; Camarasa, M.J.; Gago, F.; Velazquez, S.; Jimenez-Ruiz, A. Probing the dimerization interface of Leishmania infantum trypanothione reductase with site-directed mutagenesis and short peptides (2013), ChemBioChem, 14, 1212-1217.
Organisms: Leishmania infantum
Natural substrates and products: trypanothione disulfide + NADPH + H+ -> trypanothione + NADP+
Cofactors: NADPH
Inhibitors (-): Ac-PAIIQSVGISNLKNL-NH2 (about 30% residual activity at 0.025 mM); Ac-PEIIQSVGISMKM-NH2; Ac-PEIIQSVGISNLKNL-NH2; Ac-PKAIQSVGISNLKNL-NH2 (about 18% residual activity at 0.025 mM); Ac-PKIIASVGISNLKNL-NH2 (about 65% residual activity at 0.025 mM); Ac-PKIIQAVGISNLKNL-NH2 (about 10% residual activity at 0.025 mM); Ac-PKIIQSAGISNLKNL-NH2 (about 19% residual activity at 0.025 mM); Ac-PKIIQSVAISNLKNL-NH2 (about 20% residual activity at 0.025 mM); Ac-PKIIQSVGASNLKNL-NH2 (about 22% residual activity at 0.025 mM); Ac-PKIIQSVGIANLKNL-NH2 (about 15% residual activity at 0.025 mM); Ac-PKIIQSVGISAKNL-NH2 (about 30% residual activity at 0.025 mM); Ac-PKIIQSVGISMKM-NH2 (the enzyme is almost completely inactivated after 50 min (3000 s) in the presence of 0.025 mM); Ac-PKIIQSVGISNLANL-NH2 (about 31% residual activity at 0.025 mM); Ac-PKIIQSVGISNLKA-NH2 (about 31% residual activity at 0.025 mM); Ac-PKIIQSVGISNLKNL-NH2 (about 20% residual activity at 0.025 mM); not inhibited by Ac-KMGISSMVQPKII-NH2 and Ac-KIIPKVQGMSIMS-NH2
IC50: 0.0157 mM for Ac-PKIIQSVGISNLKNL-NH2 (pH and temperature not specified in the publication); 0.0179 mM for Ac-PKIIQSVGISMKM-NH2 (pH and temperature not specified in the publication); 0.0336 mM for Ac-PEIIQSVGISNLKNL-NH2 (pH and temperature not specified in the publication); 0.0408 mM for Ac-PEIIQSVGISMKM-NH2 (pH and temperature not specified in the publication)
KM: 0.0206 mM for trypanothione disulfide (wild type enzyme, pH and temperature not specified in the publication); 0.0253 mM for trypanothione disulfide (mutant enzyme Q439A, pH and temperature not specified in the publication); 0.0493 mM for trypanothione disulfide (mutant enzyme W81A, pH and temperature not specified in the publication); 0.1922 mM for trypanothione disulfide (mutant enzyme E436A, pH and temperature not specified in the publication)
kcat: 0.8 s-1 for trypanothione disulfide (mutant enzyme E436A, pH and temperature not specified in the publication); 16.6 s-1 for trypanothione disulfide (mutant enzyme W81A, pH and temperature not specified in the publication); 30.2 s-1 for trypanothione disulfide (wild type enzyme, pH and temperature not specified in the publication); 40.8 s-1 for trypanothione disulfide (mutant enzyme Q439A, pH and temperature not specified in the publication)
kcat/KM: 4 mM-1 s-1 for trypanothione disulfide (mutant enzyme E436A, pH and temperature not specified in the publication); 300 mM-1 s-1 for trypanothione disulfide (mutant enzyme W81A, pH and temperature not specified in the publication); 1500 mM-1 s-1 for trypanothione disulfide (wild type enzyme, pH and temperature not specified in the publication); 1600 mM-1 s-1 for trypanothione disulfide (mutant enzyme Q439A, pH and temperature not specified in the publication)
Variants: E436A (the mutant shows strongly reduced catalytic efficiency compared to the wild type enzyme); Q439A (the mutant shows slightly increased catalytic efficiency compared to the wild type enzyme); W81A (the mutant shows reduced catalytic efficiency compared to the wild type enzyme)
Subunits: x * 60000, SDS-PAGE
Molecular weight: 60000 Da (x * 60000, SDS-PAGE)
Cloning: expressed in Escherichia coli BL21(DE3) cells
Purification: Ni-NTA column chromatography

Baiocco, P.; Poce, G.; Alfonso, S.; Cocozza, M.; Porretta, G.C.; Colotti, G.; Biava, M.; Moraca, F.; Botta, M.; Yardley, V.; Fiorillo, A.; Lantella, A.; Malatesta, F.; Ilari, A. Inhibition of Leishmania infantum trypanothione reductase by azole-based compounds: a comparative analysis with its physiological substrate by X-ray crystallography (2013), ChemMedChem, 8, 1175-1183.
Organisms: Leishmania infantum
Natural substrates and products: trypanothione disulfide + NADPH + H+ => trypanothione + NADP+
Cofactors: FAD; NADPH
Inhibitors (-): 4-((1-(4-ethylphenyl)-2-methyl-5-(4-(methylthio)phenyl)-1H-pyrrol-3-yl)methyl)thiomorpholine (most active inhibitor)
Ki: 0.0046 mM for 4-((1-(4-ethylphenyl)-2-methyl-5-(4-(methylthio)phenyl)-1H-pyrrol-3-yl)methyl)thiomorpholine (at 20°C, pH not specified in the publication)
KM: 0.023 mM for trypanothione disulfide (in the absence of 4-((1-(4-ethylphenyl)-2-methyl-5-(4-(methylthio)phenyl)-1H-pyrrol-3-yl)methyl)thiomorpholine, at 20°C, pH not specified in the publication); 0.053 mM for trypanothione disulfide (in the presence of 0.01 mM 4-((1-(4-ethylphenyl)-2-methyl-5-(4-(methylthio)phenyl)-1H-pyrrol-3-yl)methyl)thiomorpholine, at 20°C, pH not specified in the publication); 0.075 mM for trypanothione disulfide (in the presence of 0.03 mM 4-((1-(4-ethylphenyl)-2-methyl-5-(4-(methylthio)phenyl)-1H-pyrrol-3-yl)methyl)thiomorpholine, at 20°C, pH not specified in the publication)
kcat: 11.4 s-1 for trypanothione disulfide (in the absence of 4-((1-(4-ethylphenyl)-2-methyl-5-(4-(methylthio)phenyl)-1H-pyrrol-3-yl)methyl)thiomorpholine, at 20°C, pH not specified in the publication); 18 s-1 for trypanothione disulfide (in the presence of 0.01 mM 4-((1-(4-ethylphenyl)-2-methyl-5-(4-(methylthio)phenyl)-1H-pyrrol-3-yl)methyl)thiomorpholine, at 20°C, pH not specified in the publication); 19 s-1 for trypanothione disulfide (in the presence of 0.03 mM 4-((1-(4-ethylphenyl)-2-methyl-5-(4-(methylthio)phenyl)-1H-pyrrol-3-yl)methyl)thiomorpholine, at 20°C, pH not specified in the publication)
kcat/KM: 250 mM-1 s-1 for trypanothione disulfide (in the presence of 0.03 mM 4-((1-(4-ethylphenyl)-2-methyl-5-(4-(methylthio)phenyl)-1H-pyrrol-3-yl)methyl)thiomorpholine, at 20°C, pH not specified in the publication); 340 mM-1 s-1 for trypanothione disulfide (in the presence of 0.01 mM 4-((1-(4-ethylphenyl)-2-methyl-5-(4-(methylthio)phenyl)-1H-pyrrol-3-yl)methyl)thiomorpholine, at 20°C, pH not specified in the publication); 470 mM-1 s-1 for trypanothione disulfide (in the absence of 4-((1-(4-ethylphenyl)-2-methyl-5-(4-(methylthio)phenyl)-1H-pyrrol-3-yl)methyl)thiomorpholine, at 20°C, pH not specified in the publication)
Source tissue: amastigote
Purification: in complex with inhibitor 4-((1-(4-ethylphenyl)-2-methyl-5-(4-(methylthio)phenyl)-1H-pyrrol-3-yl)methyl)thiomorpholine

Colotti, G.; Ilari, A.; Fiorillo, A.; Baiocco, P.; Cinellu, M.A.; Maiore, L.; Scaletti, F.; Gabbiani, C.; Messori, L. Metal-based compounds as prospective antileishmanial agents: inhibition of trypanothione reductase by selected gold complexes (2013), ChemMedChem, 8, 1634-1637.
Organisms: Leishmania infantum
Natural substrates and products: trypanothione disulfide + NADPH + H+ -> trypanothione + NADP+
Cofactors: FAD; NADPH (dependent on)
Inhibitors (-): (1,3,5-triaza-7-phosphaadamantane)Au(saccharine); Au(2-(2'-pyridyl)benzimidazole)Cl2; Au-(N-(1-hydroxy-3-methylbutan-2-yl)pyridine-2-carboxamide)Cl; AuCl3; auranofin; K[Au(saccharine)2]; K[Au(saccharine)4]; [(2,2'-bipyridine)Au(OH)2][PF6]; [Au((S)-4-Bn-2-(pyridin-2-yl)-4,5-dihydro-oxazole)Cl2][PF6]; [Au((S)-4-iPr-2-(pyridin-2-yl)-4,5-dihydro-oxazole)Cl2][PF6]; [Au2(bipy)2(m-O)2](PF6)2; [Cl2AuIII(2-(2'-pyridyl)benzimidazole)AuI(PPh3)](PF6)
Ki: 0.000022 mM for [Cl2AuIII(2-(2'-pyridyl)benzimidazole)AuI(PPh3)](PF6) (at pH 7.5 and 25°C); 0.00004 mM for [(2,2'-bipyridine)Au(OH)2][PF6] (at pH 7.5 and 25°C); 0.00005 mM for (1,3,5-triaza-7-phosphaadamantane)Au(saccharine) (at pH 7.5 and 25°C); 0.000068 mM for [Au2(bipy)2(m-O)2](PF6)2 (at pH 7.5 and 25°C); 0.000075 mM for [Au((S)-4-iPr-2-(pyridin-2-yl)-4,5-dihydro-oxazole)Cl2][PF6] (at pH 7.5 and 25°C); 0.00009 mM for Au(2-(2'-pyridyl)benzimidazole)Cl2 (at pH 7.5 and 25°C); 0.00014 mM for K[Au(saccharine)2] (at pH 7.5 and 25°C); 0.000155 mM for auranofin (at pH 7.5 and 25°C); 0.00016 mM for AuCl3 (at pH 7.5 and 25°C); 0.000185 mM for [Au((S)-4-Bn-2-(pyridin-2-yl)-4,5-dihydro-oxazole)Cl2][PF6] (at pH 7.5 and 25°C); 0.0002 mM for K[Au(saccharine)4] (at pH 7.5 and 25°C); 0.025 mM for Au-(N-(1-hydroxy-3-methylbutan-2-yl)pyridine-2-carboxamide)Cl (at pH 7.5 and 25°C)
IC50: 0.0005 mM for auranofin (at pH 7.5 and 25°C); 0.0006 mM for [Cl2AuIII(2-(2'-pyridyl)benzimidazole)AuI(PPh3)](PF6) (at pH 7.5 and 25°C); 0.0014 mM for [Au((S)-4-iPr-2-(pyridin-2-yl)-4,5-dihydro-oxazole)Cl2][PF6] (at pH 7.5 and 25°C); 0.00505 mM for [Au((S)-4-Bn-2-(pyridin-2-yl)-4,5-dihydro-oxazole)Cl2][PF6] (at pH 7.5 and 25°C); 0.0061 mM for Au-(N-(1-hydroxy-3-methylbutan-2-yl)pyridine-2-carboxamide)Cl (at pH 7.5 and 25°C); 0.0066 mM for Au(2-(2'-pyridyl)benzimidazole)Cl2 (at pH 7.5 and 25°C); 0.0085 mM for (1,3,5-triaza-7-phosphaadamantane)Au(saccharine) (at pH 7.5 and 25°C); 0.0088 mM for [(2,2'-bipyridine)Au(OH)2][PF6] (at pH 7.5 and 25°C); 0.0101 mM for AuCl3 (at pH 7.5 and 25°C); 0.0149 mM for K[Au(saccharine)4] (at pH 7.5 and 25°C); 0.0228 mM for [Au2(bipy)2(m-O)2](PF6)2 (at pH 7.5 and 25°C); 0.0527 mM for K[Au(saccharine)2] (at pH 7.5 and 25°C)
Subunits: homodimer (2 * 54680, calculated from amino acid sequence)
Molecular weight: 54680 Da (2 * 54680, calculated from amino acid sequence)

Lazarin-Bidoia, D.; Desoti, V.C.; Ueda-Nakamura, T.; Dias Filho, B.P.; Nakamura, C.V.; Silva, S.O. Further evidence of the trypanocidal action of eupomatenoid-5: confirmation of involvement of reactive oxygen species and mitochondria owing to a reduction in trypanothione reductase activity (2013), Free Radic. Biol. Med., 60, 17-28.
Organisms: Trypanosoma cruzi
Natural substrates and products: trypanothione disulfide + NADPH + H+ -> trypanothione + NADP+
Cofactors: NADPH
Inhibitors (-): eupomatenoid-5 (eupomatenoid-5 decreases enzyme activity, leading to a relative increase in reactive oxygen species that triggers mitochondrial depolarization followed by an absolute increase in mitochondrial reactive oxygen and nitrogen species production through the electron transport chain. This increase in reactive oxygen and nitro-gen species induces oxidative damage, leading to parasite death)
Source tissue: amastigote; epimastigote; trypomastigote

Mutlu, O. Molecular modeling, structural analysis and identification of ligand binding sites of trypanothione reductase from Leishmania mexicana (2013), J. Vector Borne Dis., 50, 38-44.
Organisms: Leishmania mexicana, Leishmania mexicana MHOM/GT/2001/U1103
Cofactors: FAD [Leishmania mexicana]; NADPH [Leishmania mexicana]
Function: physiological function (the enzyme is essential for parasite survival) [Leishmania mexicana]
Subunits: x * 53200, calculated from amino acid sequence [Leishmania mexicana]
Molecular weight: 53200 Da (x * 53200, calculated from amino acid sequence) [Leishmania mexicana]
pI: 5.6 (calculated from amino acid sequence) [Leishmania mexicana]

Arias, D.G.; Herrera, F.E.; Garay, A.S.; Rodrigues, D.; Forastieri, P.S.; Luna, L.E.; Buergi, M.D.; Prieto, C.; Iglesias, A.A.; Cravero, R.M.; Guerrero, S.A. Rational design of nitrofuran derivatives Synthesis and valuation as inhibitors of Trypanosoma cruzi trypanothione reductase (2017), Eur. J. Med. Chem., 125, 1088-1097 .
Organisms: Trypanosoma cruzi, Trypanosoma cruzi Dm28c
Substrates and products: trypanothione disulfide + NADPH + H+ -> trypanothione + NADP+ [Trypanosoma cruzi, Trypanosoma cruzi Dm28c]
Cofactors: NADPH [Trypanosoma cruzi]
Inhibitors (-): 5-nitro-furan-2-carboxylic acid (3-dimethylamino-propyl)-amide (reversible uncompetitive inhibition regarding substrate trypanothione disulfide, IC50 value for Trypanooma cruzi growth inhibition 0.0019 microM, EC50 value for toxicity against HeLa cells 0.074 microM) [Trypanosoma cruzi]; 5-nitrofuran-2-carboxylic acid benzylamide (reversible uncompetitive inhibition regarding substrate trypanothione disulfide, IC50 value for Trypanooma cruzi growth inhibition 0.0015 microM, EC50 value for toxicity against HeLa cells 0.123 microM) [Trypanosoma cruzi]; 5-nitrofuran-2-carboxylic acid dibenzylamide (reversible uncompetitive inhibition regarding substrate trypanothione disulfide, IC50 value for Trypanooma cruzi growth inhibition 0.0001 microM, EC50 value for toxicity against HeLa cells 0.078 microM) [Trypanosoma cruzi]; nifurtimox [Trypanosoma cruzi]
Ki: 0.061 mM for 5-nitrofuran-2-carboxylic acid benzylamide (pH 7.5, 30°C) [Trypanosoma cruzi]; 0.068 mM for 5-nitrofuran-2-carboxylic acid dibenzylamide (pH 7.5, 30°C) [Trypanosoma cruzi]; 0.118 mM for 5-nitro-furan-2-carboxylic acid (3-dimethylamino-propyl)-amide (pH 7.5, 30°C) [Trypanosoma cruzi]; 0.245 mM for nifurtimox (pH 7.5, 30°C) [Trypanosoma cruzi]

Ferreira, L.G.; Andricopulo, A.D. Inhibitors of Trypanosoma brucei trypanothione reductase comparative molecular field analysis modeling and structural basis for selective inhibition (2013), Future Med. Chem., 5, 1753-1762 .
Organisms: Trypanosoma brucei brucei, Trypanosoma brucei brucei 927/4 GUTat10.1
Crystal structure: quantitative structureactivity relationship models to predict the activity of inhibitors and investigation on structural requirements for the selective inhibition [Trypanosoma brucei brucei]

Pandey, R.K.; Sharma, D.; Bhatt, T.K.; Sundar, S.; Prajapati, V.K. Developing imidazole analogues as potential inhibitor for Leishmania donovani trypanothione reductase virtual screening, molecular docking, dynamics and ADMET approach (2015), J. Biomol. Struct. Dyn., 33, 2541-2553 .
Organisms: Leishmania donovani
Inhibitors (-): ethyl 2-acetyl-5-[4-butyl-2-(3-hydroxypentyl)-5-nitro-1H-imidazol-1-yl]pent-2-enoate (putative drug candidate for the treatment of visceral leishmaniasis)
Crystal structure: molecular docking of 5-nitroimidazole analogues to identify putative inhibitors

Pandey, R.K.; Kumbhar, B.V.; Srivastava, S.; Malik, R.; Sundar, S.; Kunwar, A.; Prajapati, V.K. Febrifugine analogues as Leishmania donovani trypanothione reductase inhibitors binding energy analysis assisted by molecular docking, ADMET and molecular dynamics simulation (2017), J. Biomol. Struct. Dyn., 35, 141-158 .
Organisms: Leishmania donovani
Inhibitors (-): 6-chloro-3-[3-(3-hydroxy-2-piperidyl)-2-oxo-propyl]-7-(4-pyridyl) quinazolin-4-one (febrifugine analogue, putative inhibitor identified by molecular docking)
Crystal structure: molecular docking of series of febrifugine analogues to identify putative inhibitors

Saccoliti, F.; Angiulli, G.; Pupo, G.; Pescatori, L.; Madia, V.N.; Messore, A.; Colotti, G.; Fiorillo, A.; Scipione, L.; Gramiccia, M.; Di Muccio, T.; Di Santo, R.; Costi, R.; Ilari, A. Inhibition of Leishmania infantum trypanothione reductase by diaryl sulfide derivatives (2017), J. Enzyme Inhib. Med. Chem., 32, 304-310 .
Organisms: Leishmania infantum
Inhibitors (-): 6-(sec-butoxy)-2-((3-chlorophenyl)thio)pyrimidin-4-amine (i.e. RD 777. IC50 value 0.029 microM for promastigote assay. Competitive with respect to substrate trypanothione disulfide)
Ki: 0.00025 mM for 6-(sec-butoxy)-2-((3-chlorophenyl)thio)pyrimidin-4-amine (pH not specified in the publication, temperature not specified in the publication)
Crystal structure: in complex with inhibitor 6-(sec-butoxy)-2-((3-chlorophenyl)thio)pyrimidin-4-amine. The inhibitor binds to the catalytic site and interacts with residues Glu466', Cys57 and Cys52

Chacon-Vargas, K.F.; Nogueda-Torres, B.; Sanchez-Torres, L.E.; Suarez-Contreras, E.; Villalobos-Rocha, J.C.; Torres-Martinez, Y.; Lara-Ramirez, E.E.; Fiorani, G.; Krauth-Siegel, R.L.; Bolognesi, M.L.; Monge, A.; Rivera, G. Trypanocidal activity of quinoxaline 1,4 di-N-oxide derivatives as trypanothione reductase inhibitors (2017), Molecules, 22, 220 .
Organisms: Trypanosoma cruzi
Substrates and products: trypanothione disulfide + NADPH + H+ -> trypanothione + NADP+
Cofactors: NADPH
Inhibitors (-): isopropyl 2-isobutyryl-3-trifluoromethylquinoxaline-7-carboxylate 1,4-di-N-oxide (noncompetitive. IC50 values against strains NINOA and INC-5 are 0.060 microM and 0.073 microM, respectively, IC50 against human glutathione reductase is 0.050 microM)
Crystal structure: molecular docking of inhibitor isopropyl 2-isobutyryl-3-trifluoromethylquinoxaline-7-carboxylate 1,4-di-N-oxide

Argueelles, A.J.; Cordell, G.A.; Maruenda, H. Molecular docking and binding mode analysis of plant alkaloids as in vitro and in silico inhibitors of trypanothione reductase from Trypanosoma cruzi (2016), Nat. Prod. Commun., 11, 57-62 .
Organisms: Trypanosoma cruzi
Inhibitors (-): (22R,25R)-solasodine (compound is an alkaloid scaffold lead in the search for inhibitors); (22R,25S)-solanidine (compound is an alkaloid scaffold lead in the search for inhibitors); (22S,25S)-tomatidine (compound is an alkaloid scaffold lead in the search for inhibitors); cephalotaxine (compound is an alkaloid scaffold lead in the search for inhibitors); cryptolepine (compound is an alkaloid scaffold lead in the search for inhibitors); quebrachamine (compound is an alkaloid scaffold lead in the search for inhibitors)
Crystal structure: identification of putative inhibitors by molecular docking

Beig, M.; Oellien, F.; Garoff, L.; Noack, S.; Krauth-Siegel, R.L.; Selzer, P.M. Trypanothione reductase a target protein for a combined in vitro and in silico screening approach (2015), PLoS Negl. Trop. Dis., 9, e0003773 .
Organisms: Trypanosoma brucei brucei
Inhibitors (-): 4-[(7-chloro-4-nitro-2,1,3-benzothiadiazol-5-yl)sulfanyl]quinazoline (reversible. Compound inhibits parasite proliferation with EC50 values between 50 and 5 microM); 5,7-dichloro-4-nitro-2,1,3-benzothiadiazole (reversible. Compound inhibits parasite proliferation with EC50 values between 50 and 5 microM); [[(7-nitro-2,1,3-benzoxadiazol-4-yl)methyl]sulfanyl]methyl phenylcarbamate (reversible. Compound inhibits parasite proliferation with EC50 values between 50 and 5 microM)
IC50: 0.00027 mM for [[(7-nitro-2,1,3-benzoxadiazol-4-yl)methyl]sulfanyl]methyl phenylcarbamate (pH 7.5, 22°C); 0.00058 mM for 4-[(7-chloro-4-nitro-2,1,3-benzothiadiazol-5-yl)sulfanyl]quinazoline (pH 7.5, 22°C); 0.00061 mM for 5,7-dichloro-4-nitro-2,1,3-benzothiadiazole (pH 7.5, 22°C)

Revuelto, A.; Ruiz-Santaquiteria, M.; de Lucio, H.; Gamo, A.; Carriles, A.A.; Gutierrez, K.J.; Sanchez-Murcia, P.A.; Hermoso, J.A.; Gago, F.; Camarasa, M.J.; Jimenez-Ruiz, A.; Velazquez, S. Pyrrolopyrimidine vs imidazole-phenyl-thiazole scaffolds in nonpeptidic dimerization inhibitors of Leishmania infantum trypanothione reductase (2019), ACS Infect. Dis., 5, 873-891 .
Organisms: Leishmania infantum
Natural substrates and products: trypanothione disulfide + NADPH + H+ -> trypanothione + NADP+
Inhibitors (-): 1-(4-(N-(2-amino-2-oxoethyl)-7-(3-amino-3-oxopropyl)-4-(dimethylamino)-2-(2-(naphthalen-2-yl)ethyl)-7H-pyrrolo[2,3-d]pyrimidine-6-carboxamido)butyl)guanidinium 2,2,2-trifluoroacetate; 4-(2-(([1,1'-biphenyl]-4-ylmethyl)amino)-N-(2-amino-2-oxoethyl)-7-(3-amino-3-oxopropyl)-4-(dimethylamino)-7Hpyrrolo[2,3-d]pyrimidine-6-carboxamido)butan-1-aminium 2,2,2-trifluoroacetate; 4-(N-(2-amino-2-oxoethyl)-7-(3-amino-3-oxopropyl)-4-(dimethylamino)-2-((2-(naphthalen-2-yl)ethyl)amino)-7H-pyrrolo[2,3-d]pyrimidine-6-carboxamido)butan-1-aminium 2,2,2-trifluoroacetate; 4-(N-(2-amino-2-oxoethyl)-7-(3-amino-3-oxopropyl)-4-(dimethylamino)-2-((3-phenylpropyl)amino)-7H-pyrrolo-[2,3-d]pyrimidine-6-carboxamido)butan-1-aminium 2,2,2-trifluoroacetate; 4-(N-(2-amino-2-oxoethyl)-7-(3-amino-3-oxopropyl)-4-(dimethylamino)-2-(phenethylamino)-7H-pyrrolo[2,3-d]-pyrimidine-6-carboxamido)butan-1-aminium 2,2,2-trifluoroacetate; Mepacrine; N1-((1-(3-(2-(2-oxoimidazolidin-1-yl)ethoxy)-4-(4-phenethylthiazol-2-yl)phenyl)-1H-imidazol-2-yl)methyl)ethane-1,2-diaminium 2,2,2-trifluoroacetate; N1-((1-(4-(4-(2-(naphthalen-2-yl)ethyl)thiazol-2-yl)-3-(2-(2-oxoimidazolidin-1-yl)ethoxy)phenyl)-1H-imidazol-2-yl)-methyl)ethane-1,2-diaminium 2,2,2-trifluoroacetate; N1-((1-(4-(4-(2-([1,1'-biphenyl]-4-yl)ethyl)thiazol-2-yl)-3-(2-(2-oxoimidazolidin-1-yl)ethoxy)phenyl)-1H-imidazol-2-yl)methyl)ethane-1,2-diaminium 2,2,2-trifluoroacetate; N1-((1-(4-(4-benzylthiazol-2-yl)-3-(2-(2-oxoimidazolidin-1-yl)ethoxy)phenyl)-1H-imidazol-2-yl)methyl)ethane-1,2-diaminium 2,2,2-trifluoroacetate; N1-((1-(4-(4-isobutylthiazol-2-yl)-3-(2-(2-oxoimidazolidin-1-yl)ethoxy)phenyl)-1H-imidazol-2-yl)methyl)ethane-1,2-diaminium 2,2,2-trifluoroacetate; N1-((1-(4-(4-neopentylthiazol-2-yl)-3-(2-(2-oxoimidazolidin-1-yl)ethoxy)phenyl)-1H-imidazol-2-yl)methyl)ethane-1,2-diaminium 2,2,2-trifluoroacetate; PKIIQSVGICMKM
IC50: 0.0012 mM for PKIIQSVGICMKM (pH 6.0, 26°C); 0.0051 mM for N1-((1-(4-(4-(2-(naphthalen-2-yl)ethyl)thiazol-2-yl)-3-(2-(2-oxoimidazolidin-1-yl)ethoxy)phenyl)-1H-imidazol-2-yl)-methyl)ethane-1,2-diaminium 2,2,2-trifluoroacetate (pH 6.0, 26°C); 0.0086 mM for N1-((1-(4-(4-(2-([1,1'-biphenyl]-4-yl)ethyl)thiazol-2-yl)-3-(2-(2-oxoimidazolidin-1-yl)ethoxy)phenyl)-1H-imidazol-2-yl)methyl)ethane-1,2-diaminium 2,2,2-trifluoroacetate (pH 6.0, 26°C); 0.0129 mM for Mepacrine (pH 6.0, 26°C); 0.0224 mM for N1-((1-(3-(2-(2-oxoimidazolidin-1-yl)ethoxy)-4-(4-phenethylthiazol-2-yl)phenyl)-1H-imidazol-2-yl)methyl)ethane-1,2-diaminium 2,2,2-trifluoroacetate (pH 6.0, 26°C); 0.0328 mM for N1-((1-(4-(4-benzylthiazol-2-yl)-3-(2-(2-oxoimidazolidin-1-yl)ethoxy)phenyl)-1H-imidazol-2-yl)methyl)ethane-1,2-diaminium 2,2,2-trifluoroacetate (pH 6.0, 26°C); 0.0399 mM for 1-(4-(N-(2-amino-2-oxoethyl)-7-(3-amino-3-oxopropyl)-4-(dimethylamino)-2-(2-(naphthalen-2-yl)ethyl)-7H-pyrrolo[2,3-d]pyrimidine-6-carboxamido)butyl)guanidinium 2,2,2-trifluoroacetate (pH 6.0, 26°C); 0.0512 mM for N1-((1-(4-(4-isobutylthiazol-2-yl)-3-(2-(2-oxoimidazolidin-1-yl)ethoxy)phenyl)-1H-imidazol-2-yl)methyl)ethane-1,2-diaminium 2,2,2-trifluoroacetate (pH 6.0, 26°C); 0.0513 mM for N1-((1-(4-(4-neopentylthiazol-2-yl)-3-(2-(2-oxoimidazolidin-1-yl)ethoxy)phenyl)-1H-imidazol-2-yl)methyl)ethane-1,2-diaminium 2,2,2-trifluoroacetate (pH 6.0, 26°C); 0.0517 mM for 4-(2-(([1,1'-biphenyl]-4-ylmethyl)amino)-N-(2-amino-2-oxoethyl)-7-(3-amino-3-oxopropyl)-4-(dimethylamino)-7Hpyrrolo[2,3-d]pyrimidine-6-carboxamido)butan-1-aminium 2,2,2-trifluoroacetate (pH 6.0, 26°C); 0.0522 mM for 4-(N-(2-amino-2-oxoethyl)-7-(3-amino-3-oxopropyl)-4-(dimethylamino)-2-((2-(naphthalen-2-yl)ethyl)amino)-7H-pyrrolo[2,3-d]pyrimidine-6-carboxamido)butan-1-aminium 2,2,2-trifluoroacetate (pH 6.0, 26°C); 0.0946 mM for 4-(N-(2-amino-2-oxoethyl)-7-(3-amino-3-oxopropyl)-4-(dimethylamino)-2-((3-phenylpropyl)amino)-7H-pyrrolo-[2,3-d]pyrimidine-6-carboxamido)butan-1-aminium 2,2,2-trifluoroacetate (pH 6.0, 26°C); 0.1002 mM for 4-(N-(2-amino-2-oxoethyl)-7-(3-amino-3-oxopropyl)-4-(dimethylamino)-2-(phenethylamino)-7H-pyrrolo[2,3-d]-pyrimidine-6-carboxamido)butan-1-aminium 2,2,2-trifluoroacetate (pH 6.0, 26°C)
Crystal structure: hanging drop vapor diffusion method

Etxebeste-Mitxeltorena, M.; Plano, D.; Espuelas, S.; Moreno, E.; Aydillo, C.; Jimenez-Ruiz, A.; Soriano, J.C.G.; Sanmartin, C. New amides containing selenium as potent Leishmanicidal agents targeting trypanothione reductase (2020), Antimicrob. Agents Chemother., 65, e00524-20 .
Organisms: Leishmania infantum
Inhibitors (-): Mepacrine; N,N'-(4,4'-diselanediylbis[4,1-phenylene])bisadamantamide; N,N'-(4,4'-diselanediylbis[4,1-phenylene])bisfuran-2-carboxamide; N,N'-(4,4'-diselanediylbis[4,1-phenylene])bisnaphthamide
IC50: 0.00553 mM for N,N'-(4,4'-diselanediylbis[4,1-phenylene])bisnaphthamide (pH 8.0, 26°C); 0.014 mM for N,N'-(4,4'-diselanediylbis[4,1-phenylene])bisfuran-2-carboxamide (pH 8.0, 26°C); 0.01699 mM for Mepacrine (pH 8.0, 26°C); 0.0183 mM for N,N'-(4,4'-diselanediylbis[4,1-phenylene])bisadamantamide (pH 8.0, 26°C)
Function: drug target (the enzyme fulfills most of the more relevant requirements to be an interesting drug target because it is essential for parasite survival, druggable, and absent in the host, where it is replaced by glutathione reductase)

Tiwari, N.; Tanwar, N.; Munde, M. Molecular insights into trypanothione reductase-inhibitor interaction A structure-based review (2018), Arch. Pharm., 351, e1700373 .
Organisms: Leishmania infantum
Natural substrates and products: trypanothione disulfide + NADPH + H+ -> trypanothione + NADP+
Inhibitors (-): 1-(1-(benzo(b)thien-2-yl)cyclohexyl)piperidine; 5-(5-(1-(pyrrolidin-1-yl)cyclohexyl)-1,3-thiazol-2-yl)-1H-indole (competitive inhibition)
Crystal structure: crystal structure of thr enzyme (LiTR) at 3.6 A resolution in its reduced state (complex with trypanothione) and oxidized state

Enzyme: EC 1.8.1.12: trypanothione-disulfide reductase.
Venkatesan 2010, Protein: TRYR (A4HSF7)
Venkatesan 2010, Names used: trypanothione reductase; TryR
Shukla 2011, Names used: trypanothione reductase; TryR
Rodrigues 2012, Names used: trypanothione reductase [Trypanosoma cruzi, Leishmania amazonensis, Leishmania infantum, Leishmania braziliensis]; TryR [Trypanosoma cruzi, Leishmania amazonensis, Leishmania infantum, Leishmania braziliensis]
Toro 2013, Protein: TRYR (A4HSF7)
Toro 2013, Names used: trypanothione reductase; TryR
Baiocco 2013, Protein: TRYR (A4HSF7)
Baiocco 2013, Names used: trypanothione reductase
Colotti 2013, Names used: trypanothione reductase
Lazarin-Bidoia 2013, Names used: trypanothione reductase
Mutlu 2013, Protein: LMXM_05_0350 (E9AKE1) [Leishmania mexicana, Leishmania mexicana MHOM/GT/2001/U1103]
Mutlu 2013, Names used: trypanothione reductase [Leishmania mexicana]; TryR [Leishmania mexicana]
Arias 2017, Protein: V5AJG2 [Trypanosoma cruzi, Trypanosoma cruzi Dm28c]
Arias 2017, Names used: TCDM_11669 [Trypanosoma cruzi]
Ferreira 2013, Protein: Tb10.406.0520 (Q389T8) [Trypanosoma brucei brucei, Trypanosoma brucei brucei 927/4 GUTat10.1]
Saccoliti 2017, Protein: TRYR (A4HSF7)
Saccoliti 2017, Names used: TryR
Chacon-Vargas 2017, Protein: TPR (P28593)
Chacon-Vargas 2017, Names used: TPR
Revuelto 2019, Protein: TRYR (A4HSF7)
Revuelto 2019, Names used: Li-TryR; trypanothione reductase
Etxebeste-Mitxeltorena 2020, Protein: TRYR (A4HSF7)
Etxebeste-Mitxeltorena 2020, Names used: trypanothione reductase; TryR
Tiwari 2018, Protein: TRYR (A4HSF7)
Tiwari 2018, Names used: LiTR